Data on one enzyme class from the literature (BRENDA) (part 1 of 3)

Meile, L.; Leisinger, T. Purification and properties of the bifunctional proline dehydrogenase/1-pyrroline-5-carboxylate dehydrogenase from Pseudomonas aeruginosa (1982), Eur. J. Biochem., 129, 67-75.
Organisms: Pseudomonas aeruginosa, Salmonella enterica subsp. enterica serovar Typhimurium
Reaction and mechanism: L-proline + a quinone = (S)-1-pyrroline-5-carboxylate + a quinol (also active as 1-pyrroline-5-carboxylate dehydrogenase) [Pseudomonas aeruginosa]
Natural substrates and products: L-proline + acceptor + H2O -> (S)-1-pyrroline-5-carboxylate + reduced acceptor [Salmonella enterica subsp. enterica serovar Typhimurium, Pseudomonas aeruginosa]
Substrates and products: L-proline + acceptor + H2O -> (S)-1-pyrroline-5-carboxylate + reduced acceptor (acceptors: 2,6-dichlorophenolindophenol, phenazine methosulfate, ferricyanide, menadione, cytochrome c) [Salmonella enterica subsp. enterica serovar Typhimurium, Pseudomonas aeruginosa]; L-proline + acceptor + H2O -> (S)-1-pyrroline-5-carboxylate + reduced acceptor (highly specific for L-form of proline) [Pseudomonas aeruginosa]; L-proline + FAD <=> (S)-1-pyrroline-5-carboxylate + FADH2 [Pseudomonas aeruginosa]
Cofactors: FAD [Pseudomonas aeruginosa]
Inhibitors (-): Cd2+ [Pseudomonas aeruginosa]; Hg2+ [Pseudomonas aeruginosa]; Mg2+ (slightly) [Salmonella enterica subsp. enterica serovar Typhimurium]; Zn2+ [Pseudomonas aeruginosa]
KM: 0.018 mM for FAD [Pseudomonas aeruginosa]
Specific activity: 2.75 µmol/min/mg [Salmonella enterica subsp. enterica serovar Typhimurium]; 5.26 µmol/min/mg [Pseudomonas aeruginosa]
Subunits: dimer (2 * 119000, SDS-PAGE) [Pseudomonas aeruginosa]
Molecular weight: 119000 Da (2 * 119000, SDS-PAGE) [Pseudomonas aeruginosa]; 242000 Da (gel filtration, native PAGE leads to two active forms of 24000 and 47000) [Pseudomonas aeruginosa]
pH optimum: 9.5 (L-proline + phenazine methosulfate) [Pseudomonas aeruginosa]
Storage: -20°C, pH 7.6, 50% glycerol, 1 month [Pseudomonas aeruginosa]

Elthon, T.E.; Stewart, C.R. Proline oxidation in corn mitochondia (1982), Plant Physiol., 70, 567-572.
Organisms: Zea mays
Natural substrates and products: L-proline + acceptor + H2O -> (S)-1-pyrroline-5-carboxylate + reduced acceptor
Substrates and products: L-proline + acceptor + H2O -> (S)-1-pyrroline-5-carboxylate + reduced acceptor (acceptors: 2,6-dichlorophenolindophenol, phenazine methosulfate, ferricyanide, menadione, cytochrome c)
Cofactors: not NAD+
Localisation: membrane; mitochondrion (matrix side of inner membrane)
pH optimum: 7.2 (proline + ferricyanide)

Mommsen, T.P.; Hochachka, P.W. Respiratory and enzymatic properties of squid heart mitochondria (1981), Eur. J. Biochem., 120, 345-350.
Organisms: Illex illecebrosus
Natural substrates and products: L-proline + acceptor + H2O -> (S)-1-pyrroline-5-carboxylate + reduced acceptor
Substrates and products: L-proline + acceptor + H2O -> (S)-1-pyrroline-5-carboxylate + reduced acceptor (acceptors: 2,6-dichlorophenolindophenol, phenazine methosulfate, ferricyanide, menadione, cytochrome c)
Localisation: membrane; mitochondrion
Source tissue: heart

Balboni, E.; Hecht, R.I. Studies on the inner mitochondrial membrane localization of proline dehydrogenase (1977), Biochim. Biophys. Acta, 462, 171-176.
Organisms: Phormia regina
Substrates and products: L-proline + acceptor + H2O -> (S)-1-pyrroline-5-carboxylate + reduced acceptor
Activators (+): ADP (in presence of oligomycin and uncouplers)
Localisation: mitochondrion (outer phase of inner membrane)
Source tissue: flight muscle

Kramar, R. Solubilization of proline dehydrogenase from rat liver mitochondria (1971), Hoppe-Seyler's Z. Physiol. Chem., 352, 1267-1270.
Organisms: Rattus norvegicus
Natural substrates and products: L-proline + acceptor + H2O -> (S)-1-pyrroline-5-carboxylate + reduced acceptor
Substrates and products: L-proline + acceptor + H2O -> (S)-1-pyrroline-5-carboxylate + reduced acceptor (acceptors: 2,6-dichlorophenolindophenol, phenazine methosulfate, ferricyanide, menadione, cytochrome c); L-proline + menadione <=> (S)-1-pyrroline-5-carboxylate + menadiol
KM: 0.0159 mM for menadione; 2-6 mM for L-proline
Localisation: membrane; mitochondrion
Source tissue: liver
pH optimum: 7.8 (L-proline + menadione)

Crabtree, B.; Newsholme, E.A. The activities of proline dehydrogenase, glutamate dehydrogenase, aspartate-oxoglutarate aminotransferase and alanine-oxoglutarate aminotransferase in some insect flight muscles (1970), Biochem. J., 117, 1019-1021.
Organisms: insecta
Natural substrates and products: L-proline + acceptor + H2O -> (S)-1-pyrroline-5-carboxylate + reduced acceptor
Substrates and products: L-proline + acceptor + H2O -> (S)-1-pyrroline-5-carboxylate + reduced acceptor (acceptors: 2,6-dichlorophenolindophenol, phenazine methosulfate, ferricyanide, menadione, cytochrome c)
KM: 2-6 mM for L-proline
Localisation: membrane; mitochondrion
Source tissue: flight muscle

Hansford, R.G.; Sacktor, B. The control of the oxidation of proline by isolated flight muscle mitochondria (1970), J. Biol. Chem., 245, 991-994.
Organisms: Phormia regina
Substrates and products: L-proline + acceptor + H2O -> (S)-1-pyrroline-5-carboxylate + reduced acceptor
Cofactors: ADP
Activators (+): ADP
KM: 2-6 mM for L-proline (in presence of ADP); 33 mM for L-proline (without addition of ADP)
Localisation: mitochondrion
Source tissue: flight muscle

Mani, S.; Van de Cotte, B.; Van Montagu, M.; Verbruggen, N. Altered levels of proline dehydrogenase cause hypersensitivity to proline and its analogs in Arabidopsis (2002), Plant Physiol., 128, 73-83.
Organisms: Arabidopsis thaliana
Substrates and products: L-proline + acceptor + H2O -> (S)-1-pyrroline-5-carboxylate + reduced acceptor
Localisation: mitochondrion
Variants: plants with altered levels of enzyme by sense and antisense strategies
Subunits: ? * 55000, SDS-PAGE, premature form of 58000
Molecular weight: 55000 Da (? * 55000, SDS-PAGE, premature form of 58000)

Tritsch, D.; Mawlawi, H.; Biellmann, J.F. Mechanism-based inhibition of proline dehydrogenase by proline analogues (1993), Biochim. Biophys. Acta, 1202, 77-81.
Organisms: Drosophila melanogaster, Rattus norvegicus, Glossina morsitans
Substrates and products: 4-methylene-L-proline + acceptor + H2O -> DELTA1-pyrroline-3-methylene-5-carboxylic acid + reduced acceptor [Rattus norvegicus]; L-proline + acceptor + H2O -> (S)-1-pyrroline-5-carboxylate + reduced acceptor [Drosophila melanogaster, Rattus norvegicus, Glossina morsitans]
Inhibitors (-): 4-methylene-L-proline (no effect) [Drosophila melanogaster]; 4-methylene-L-proline (lethal to the flies) [Glossina morsitans]; 4-methylene-L-proline (pseudo-first-order kinetics) [Rattus norvegicus]; Lactate [Rattus norvegicus]; pyrrole-2-carboxylic acid (noncompetitive) [Rattus norvegicus]
Ki: 0.9 mM for D,L-lactate [Rattus norvegicus]
KM: 2-6 mM for L-proline (depends on assay method) [Rattus norvegicus]
Localisation: mitochondrion [Rattus norvegicus]
Source tissue: liver [Rattus norvegicus]

Lee, J.H.; Park, N.Y.; Lee, M.H.; Choi, S.H. Characterization of the Vibrio vulnificus putAP operon, encoding proline dehydrogenase and proline permease, and its differential expression in response to osmotic stress (2003), J. Bacteriol., 185, 3842-3852.
Organisms: Vibrio vulnificus

Abraham, E.; Rigo, G.; Szekely, G.; Nagy, R.; Koncz, C.; Szabados, L. Light-dependent induction of proline biosynthesis by abscisic acid and salt stress is inhibited by brassinosteroid in Arabidopsis (2003), Plant Mol. Biol., 51, 363-372.
Organisms: Arabidopsis sp.
Inhibitors (-): abscisic acid; inhibited by salt-stress in shoots and roots of light-grown plants
Source tissue: root; shoot (during dark adaption PDH expression is significantly enhanced)

Miller, G.; Stein, H.; Honig, A.; Kapulnik, Y.; Zilberstein, A. Responsive modes of Medicago sativa proline dehydrogenase genes during salt stress and recovery dictate free proline accumulation (2005), Planta, 222, 70-79.
Organisms: Medicago sativa
Cloning: the two MsPDH genes MsPDH1 and MsPDH2 share a high nucleotide sequence homology and a similar exon/intron structure

White, T.A.; Tanner, J.J. Cloning, purification and crystallization of Thermus thermophilus proline dehydrogenase (2005), Acta Crystallogr. Sect. F, 61, 737-739.
Organisms: Thermus thermophilus
Crystal structure: from a monodisperse protein solution with detergent n-octyl beta-D-glucopyranoside

Monaghan, P.J.; Leys D.; Scrutton N.S. Crystallization and preliminary X-ray diffraction analysis of a flavoenzyme amine dehydrogenase/oxidase from Pyrococcus furiosus DSM 3638 (2005), Acta Crystallogr. Sect. F, 61, 756-758.
Organisms: Pyrococcus furiosus
Subunits: x * 54800, alpha subunit, + x * 42400, beta sunbunit, calculated
Molecular weight: 42400 Da (x * 54800, alpha subunit, + x * 42400, beta sunbunit, calculated); 54800 Da (x * 54800, alpha subunit, + x * 42400, beta sunbunit, calculated)
Purification: recombinant enzyme

Kawakami, R.; Sakuraba, H.; Tsuge, H.; Goda, S.; Katunuma, N.; Ohshima, T. A second novel dye-linked L-proline dehydrogenase complex is present in the hyperthermophilic archaeon Pyrococcus horikoshii OT-3 (2005), FEBS J., 272, 4044-4054.
Organisms: Pyrococcus horikoshii, Pyrococcus horikoshii OT-3
Substrates and products: L-proline + 2,6-dichlorophenolindophenol + H2O -> (S)-1-pyrroline-5-carboxylate + reduced 2,6-dichlorophenolindophenol [Pyrococcus horikoshii, Pyrococcus horikoshii OT-3]; isoform PDH1, no substrate: L-hydroxyproline, D-proline, cis-4-hydroxy-D-proline, L-2-pyrrolidone-5-carboxylate, pyrrole-5-carboxylate, pipecolic acid [Pyrococcus horikoshii, Pyrococcus horikoshii OT-3]
Cofactors: ATP (isoform PDH1, 1 mol per mol of alpha subunit) [Pyrococcus horikoshii]; FAD (isoform PDH1, 1 mol per mol of beta subunit, alpha and beta subunits separatively produced in Escherichia coli cannot bind FAD) [Pyrococcus horikoshii]; FMN (situated at the interface of alpha and beta subunit) [Pyrococcus horikoshii]
KM: 0.03 mM for 2,6-dichlorophenolindophenol (isoform PDH1) [Pyrococcus horikoshii]; 4 mM for L-proline (isoform PDH1) [Pyrococcus horikoshii]
Specific activity: 0.939 µmol/min/mg (isoform PDH1) [Pyrococcus horikoshii]; 1.4 µmol/min/mg (isoform PDH2) [Pyrococcus horikoshii]
Subunits: heterotetramer (isoform PDH2, 1 * 52000, alpha subunit, + 1 * 46000, beta subunit + 1 * 20000, gamma subunit, + 1 * 8000, delta subunit, SDS-PAGE) [Pyrococcus horikoshii]; octamer (isoform PDH1, 4 * 56000, alpha subunit + 4 * 43000, beta subunit, SDS-PAGE) [Pyrococcus horikoshii]
Molecular weight: 8000 Da (isoform PDH2, 1 * 52000, alpha subunit, + 1 * 46000, beta subunit + 1 * 20000, gamma subunit, + 1 * 8000, delta subunit, SDS-PAGE) [Pyrococcus horikoshii]; 20000 Da (isoform PDH2, 1 * 52000, alpha subunit, + 1 * 46000, beta subunit + 1 * 20000, gamma subunit, + 1 * 8000, delta subunit, SDS-PAGE) [Pyrococcus horikoshii]; 43000 Da (isoform PDH1, 4 * 56000, alpha subunit + 4 * 43000, beta subunit, SDS-PAGE) [Pyrococcus horikoshii]; 46000 Da (isoform PDH2, 1 * 52000, alpha subunit, + 1 * 46000, beta subunit + 1 * 20000, gamma subunit, + 1 * 8000, delta subunit, SDS-PAGE) [Pyrococcus horikoshii]; 52000 Da (isoform PDH2, 1 * 52000, alpha subunit, + 1 * 46000, beta subunit + 1 * 20000, gamma subunit, + 1 * 8000, delta subunit, SDS-PAGE) [Pyrococcus horikoshii]; 56000 Da (isoform PDH1, 4 * 56000, alpha subunit + 4 * 43000, beta subunit, SDS-PAGE) [Pyrococcus horikoshii]; 101000 Da (isoform PDH2, gel filtration) [Pyrococcus horikoshii]; 440000 Da (isoform PDH1, gel filtration) [Pyrococcus horikoshii]
pH optimum: 7.5 (isoform PDH1) [Pyrococcus horikoshii]
pH stability: 5-10 (isoform PDH1, 50°C, stable for at least 30 min) [Pyrococcus horikoshii]
Thermal stability: 90 °C (isoform PDH1, stable for at least 120 min) [Pyrococcus horikoshii]

Tsuge, H.; Kawakami, R.; Sakuraba, H.; Ago, H.; Miyano, M.; Aki, K.; Katunuma, N.; Ohshima, T. Crystal structure of a novel FAD-, FMN-, and ATP-containing L-proline dehydrogenase complex from Pyrococcus horikoshii (2005), J. Biol. Chem., 280, 31045-31049.
Organisms: Pyrococcus horikoshii, Pyrococcus horikoshii OT-3
Cofactors: ATP [Pyrococcus horikoshii]; FAD [Pyrococcus horikoshii]; FAD (the beta subunit of the L-proline dehydrogenase complex is the catalytic component containing FAD as a cofactor) [Pyrococcus horikoshii]; FMN [Pyrococcus horikoshii]
Subunits: octamer (4 * alpha subunit + 4 * beta subunit, crystallization data) [Pyrococcus horikoshii]
Crystal structure: beta subunit is the L-proline dehydrogenase catalytic component and contains FAD, alpha subunit has a classical dinucleotide fold domain with ATP and a Cys-clustered domain. FMN is located at the interface of alpha and beta subunits [Pyrococcus horikoshii]; crystal structure of PDH1, which is a heterooctameric complex containing three different cofactors: FAD, FMN, and ATP. The structure is determined by x-ray crystallography to a resolution of 2.86 A. The structure of the beta subunit, which is an L-proline dehydrogenase catalytic component containing FAD as a cofactor, is similar to that of monomeric sarcosine oxidase [Pyrococcus horikoshii]
Purification: recombinant enzyme [Pyrococcus horikoshii]

Hu, C.A.; Donald, S.P.; Yu, J.; Lin, W.W.; Liu, Z.; Steel, G.; Obie, C.; Valle, D.; Phang, J.M. Overexpression of proline oxidase induces proline-dependent and mitochondria-mediated apoptosis (2007), Mol. Cell. Biochem., 295, 85-92.
Organisms: Homo sapiens
Substrates and products: L-proline + cytochrome c + H2O -> (S)-1-pyrroline-5-carboxylate + reduced cytochrome c
Cofactors: FAD
Activators (+): L-proline (in the presence of L-proline, high POX activity is sufficient to induce mitochondria-mediated apoptosis)
Localisation: mitochondrion
Source tissue: colorectal cancer cell; DLD-1 cell
Cloning: expressed in DLD-1.POX cells

Kolodyazhnaya, Y.S.; Titov, S.E.; Kochetov, A.V.; Komarova, M.L.; Romanova, A.V.; Koval, V.S.; Shumny, V.K. Evaluation of salt tolerance in Nicotiana tabacum plants bearing an antisense suppressor of the proline dehydrogenase gene (2006), Russ. J. Genet., 42, 212-214.
Organisms: Nicotiana tabacum
Variants: transgenic plants bearing an antisense suppressor of enzyme have elevated salt tolerance and increased resistance to toxic proline analogue L-azetidine-2-carboxylic acid

Maxwell, S.A.; Kochevar, G.J. Identification of a p53-response element in the promoter of the proline oxidase gene (2008), Biochem. Biophys. Res. Commun., 369, 308-313.
Organisms: Homo sapiens
Substrates and products: L-proline + acceptor + H2O => (S)-1-pyrroline-5-carboxylate + reduced acceptor
Localisation: mitochondrion
Cloning: expressed in H1299 cells

White, T.A.; Johnson, W.H.; Whitman, C.P.; Tanner, J.J. Structural basis for the inactivation of Thermus thermophilus proline dehydrogenase by N-propargylglycine (2008), Biochemistry, 47, 5573-5580.
Organisms: Thermus thermophilus
Substrates and products: L-proline + 2,6-dichlorophenolindophenol + H2O -> (S)-1-pyrroline-5-carboxylate + reduced 2,6-dichlorophenolindophenol
Cofactors: FAD
Inhibitors (-): N-propargylglycine
Ki: 0.2 mM for N-propargylglycine (at 25°C)
Localisation: mitochondrion
Molecular weight: 37980 Da (native enzyme, calculated from sequence of cDNA)
Crystal structure: sitting drop vapour diffusion method, with 100 mM imidazole buffer at pH 7, 100 mM MgCl2, 14% 2-methyl-2,4-pentanediol, and 5 mM dithiothreitol

Monaghan, P.J.; Leys, D.; Scrutton, N.S. Mechanistic aspects and redox properties of hyperthermophilic L-proline dehydrogenase from Pyrococcus furiosus related to dimethylglycine dehydrogenase/oxidase (2007), FEBS J., 274, 2070-2087.
Organisms: Pyrococcus furiosus
Substrates and products: L-pipecolic acid + acceptor + H2O -> ? + reduced acceptor; L-proline + acceptor + H2O -> (S)-1-pyrroline-5-carboxylate + reduced acceptor (preferred substrate); does not reduce NAD+; sarcosine + acceptor + H2O -> ? + reduced acceptor
Cofactors: ATP (the holoenzyme contains one ATP per alphabeta complex); FAD (flavoprotein amine dehydrogenase, the holoenzyme contains one FAD per alphabeta complex); FMN (the holoenzyme contains one FMN per alphabeta complex)
KM: 1.95 mM for L-proline (mutant enzyme Y215F, in 100 mM potassium phosphate buffer, pH 7.5, at 60°C); 5.3 mM for L-proline (wild type enzyme, in 100 mM potassium phosphate buffer, pH 7.5, at 50°C); 5.6 mM for L-proline (wild type enzyme, in 100 mM potassium phosphate buffer, pH 7.5, at 40°C); 9.9 mM for L-proline (wild type enzyme, in 100 mM potassium phosphate buffer, pH 7.5, at 60°C); 14.46 mM for L-proline (mutant enzyme H225Q, in 100 mM potassium phosphate buffer, pH 7.5, at 60°C); 19.67 mM for L-proline (mutant enzyme H225A, in 100 mM potassium phosphate buffer, pH 7.5, at 60°C); 19.9 mM for L-proline (wild type enzyme, in 100 mM potassium phosphate buffer, pH 7.5, at 70°C); 30.8 mM for L-proline (wild type enzyme, in 100 mM potassium phosphate buffer, pH 7.5, at 80°C); 212.3 mM for L-pipecolic acid (wild type enzyme, in 100 mM potassium phosphate buffer, pH 7.5, at 80°C)
kcat: 0.4 s-1 for L-pipecolic acid (wild type enzyme in 100 mM potassium phosphate buffer, pH 7.5, at 80°C); 0.4 s-1 for L-proline (wild type enzyme, in 100 mM potassium phosphate buffer, pH 7.5, at 40°C); 1.3 s-1 for L-proline (wild type enzyme, in 100 mM potassium phosphate buffer, pH 7.5, at 50°C); 1.4 s-1 for L-proline (mutant enzyme H225A, in 100 mM potassium phosphate buffer, pH 7.5, at 60°C); 4 s-1 for L-proline (wild type enzyme, in 100 mM potassium phosphate buffer, pH 7.5, at 60°C); 8.97 s-1 for L-proline (mutant enzyme H225Q, in 100 mM potassium phosphate buffer, pH 7.5, at 60°C); 10.4 s-1 for L-proline (wild type enzyme, in 100 mM potassium phosphate buffer, pH 7.5, at 70°C); 18.01 s-1 for L-proline (wild type enzyme, in 100 mM potassium phosphate buffer, pH 7.5, at 80°C); 37.17 s-1 for L-proline (mutant enzyme Y215F, in 100 mM potassium phosphate buffer, pH 7.5, at 60°C)
Localisation: mitochondrion
Variants: H225A (the mutant is unstable and precipitates from solution below pH 7.0, decreased activity compared to the wild type enzyme); H225Q (the mutant displays activity down to solution pH 6.0, increased activity compared to the wild type enzyme); Y251F (wild type pH stability, increased activity compared to the wild type enzyme)
Subunits: heterooctamer (x-ray crystallography)
Molecular weight: 42440 Da (beta subunit, MALDI-TOF mass spectrometry); 42470 Da (beta subunit, electrospray ionization mass spectrometry)
pH range: 5-10
pH stability: 5-10
Thermal stability: 100 °C (no loss of activity being evident up to 100°C, above this temperature, thermal denaturation of PRODH is apparent, with complete loss of activity after 10 min of incubation in glycerol buffer at temperatures above 115°C)
Cloning: expressed in Escherichia coli Rosetta(DE3)pLysS cells
Purification: DE52 anion exchange column chromatography

Huang, T.C.; Huang, Y.W.; Hung, H.J.; Ho, C.T.; Wu, M.L. DELTA1-pyrroline-5-carboxylic acid formed by proline dehydrogenase from the Bacillus subtilis ssp. natto expressed in Escherichia coli as a precursor for 2-acetyl-1-pyrroline (2007), J. Agric. Food Chem., 55, 5097-5102.
Organisms: Bacillus subtilis
Substrates and products: L-proline + p-iodonitrotetrazolium + H2O -> (S)-1-pyrroline-5-carboxylate + reduced p-iodonitrotetrazolium
Cofactors: FAD
Specific activity: 28.9 µmol/min/mg (after purification, at 25?C, in 50 mM Tris-HCl (pH 7.5))
Localisation: mitochondrion
Molecular weight: 34500 Da (calculated from amino acid sequence); 35000 Da (SDS-PAGE)
pH optimum: 7.5-8
Temperature optimum: 25 °C
Thermal stability: 45 °C (the enzyme loses 70% of activity upon incubation at 45°C for 15 min)
Cloning: expressed in Escherichia coli BL21 (DE3) cells
Purification: Ni2+ affinity column chromatography

White, T.A.; Krishnan, N.; Becker, D.F.; Tanner, J.J. Structure and kinetics of monofunctional proline dehydrogenase from Thermus thermophilus (2007), J. Biol. Chem., 282, 14316-14327.
Organisms: Thermus thermophilus
Substrates and products: 3,4-dehydro-L-proline + acceptor + H2O -> ? + reduced acceptor (efficient substrate); L-proline + 2,6-dichlorophenolindophenol + H2O -> (S)-1-pyrroline-5-carboxylate + reduced 2,6-dichlorophenolindophenol; L-proline + cytochrome c + H2O -> (S)-1-pyrroline-5-carboxylate + reduced cytochrome c; L-proline + H2O -> (S)-1-pyrroline-5-carboxylate + H2O2; trans-4-hydroxy-L-proline, cis-4-hydroxy-L-proline, L-azetidine-2-carboxylic acid, and L-pipecolinic acid are no substrates of PRODH
Cofactors: FAD
Inhibitors (-): L-lactate; L-Mandelate; L-tetrahydro-2-furoic acid (competitive inhibitor); trans-4-hydroxy-L-proline, cis-4-hydroxy-L-proline, L-azetidine-2-carboxylic acid, and L-pipecolinic acid are no inhibitors of PRODH
Ki: 1 mM for L-tetrahydro-2-furoic acid (in 50 mM Tris-HCl, at 25°C); 2.4 mM for L-Mandelate (in 50 mM Tris-HCl, at 25°C); 2.5 mM for L-lactate (in 50 mM Tris-HCl, at 25°C)
KM: 4 mM for 3,4-dehydro-L-proline (in 50 mM Tris-HCl, at 25°C); 13 mM for L-proline (with O2 as cosubstrate, in 50 mM Tris-HCl, at 25°C); 27 mM for L-proline (with 2,6-dichlorophenolindophenol as cosubstrate, in 50 mM Tris-HCl, at 25°C)
kcat: 0.212 s-1 for L-proline (with O2 as cosubstrate, in 50 mM Tris-HCl, at 25°C); 13 s-1 for L-proline (with 2,6-dichlorophenolindophenol as cosubstrate, in 50 mM Tris-HCl, at 25°C); 75 s-1 for 3,4-dehydro-L-proline (in 50 mM Tris-HCl, at 25°C)
Localisation: mitochondrion
Molecular weight: 37970 Da (MALDI-TOF mass spectrometry)
Thermal stability: 90 °C (PRODH exhibits over 85% residual activity after a 1 h incubation at 90°C and over 60% residual activity after 3 h)
Crystal structure: sitting drop vapour diffusion method, with 100 mM imidazole (pH 7), 100 mM MgCl2, 17% 2-methyl-2,4-pentanediol, and 5 mM dithiothreitol
Cloning: expressed in Escherichia coli
Purification: Ni-NTA column chromatography and Sephadex G-25 gel filtration

Kim, K.Y.; Ahn, J.H.; Cheon, H.G. Apoptotic action of peroxisome proliferator-activated receptor-gamma activation in human non small-cell lung cancer is mediated via proline oxidase-induced reactive oxygen species formation (2007), Mol. Pharmacol., 72, 674-685.
Organisms: Homo sapiens
Substrates and products: L-proline + acceptor + H2O -> (S)-1-pyrroline-5-carboxylate + reduced acceptor
Activators (+): POX mRNA expression, and the extent of POX induction is correlated with radical oxygen species level and cell death suggesting that POX-induced radical oxygen species formation is critical for the apoptotic cell death induced by PPARgamma activation
Localisation: mitochondrion
Source tissue: A-549 cell; lung adenocarcinoma cell; NCI-H460 cell; NCI-H596 cell

Ribarits, A.; Abdullaev, A.; Tashpulatov, A.; Richter, A.; Heberle-Bors, E.; Touraev, A. Two tobacco proline dehydrogenases are differentially regulated and play a role in early plant development (2007), Planta, 225, 1313-1324.
Organisms: Nicotiana tabacum
Substrates and products: L-proline + acceptor + H2O -> (S)-1-pyrroline-5-carboxylate + reduced acceptor
Source tissue: leaf (weak expression); microspore (strongest expression in microspore); ovary; pollen (strong expression in mature pollen); root (weak expression); stem (weak expression); stigma; style
Molecular weight: 55000 Da (SDS-PAGE)

Di Rosa, G.; Pustorino, G.; Spano, M.; Campion, D.; Calabro, M.; Aguennouz, M.; Caccamo, D.; Legallic, S.; Sgro, D.L.; Bonsignore, M.; Tortorella, G. Type I hyperprolinemia and proline dehydrogenase (PRODH) mutations in four Italian children with epilepsy and mental retardation (2008), Psychiatr. Genet., 18, 40-42.
Organisms: Homo sapiens
Substrates and products: L-proline + acceptor + H2O -> (S)-1-pyrroline-5-carboxylate + reduced acceptor
Source tissue: lymphocyte
Variants: A167V (moderate reduction of POX activity); A455S (slight reduction of POX activity); A472T (slight reduction of POX activity); D426N (moderate reduction of POX activity); L289M (slight reduction of POX activity); L441P (severe reduction of POX activity); P460L (severe reduction of POX activity); Q19P (moderate reduction of POX activity); Q521E (severe reduction of POX activity); R185Q (slight reduction of POX activity); R185W (moderate reduction of POX activity); R431H (moderate reduction of POX activity); R453C (severe reduction of POX activity); T466M (severe reduction of POX activity); V427M (moderate reduction of POX activity)
Application: medicine (proline dehydrogenase is involved in type I hyperprolinemia)

Kolodyazhnaya, Y.S.; Titov, S.E.; Kochetov, A.V.; Trifonova, E.A.; Romanova, A.V.; Komarova, M.L.; Koval, V.S.; Shumny, V.K. Tobacco transformants expressing antisense sequence of proline dehydrogenase gene possess tolerance to heavy metals (2007), Russ. J. Genet., 43, 825-828.
Organisms: Nicotiana tabacum
Source tissue: seedling
Organism: cultivar SR1

Schuermann, J.P.; White, T.A.; Srivastava, D.; Karr, D.B.; Tanner, J.J. Three crystal forms of the bifunctional enzyme proline utilization A (PutA) from Bradyrhizobium japonicum (2008), Acta Crystallogr. Sect. F, 64, 949-953.
Organisms: Bradyrhizobium japonicum
Substrates and products: L-proline + FAD -> (S)-1-pyrroline-5-carboxylate + FADH2
Crystal structure: His-tag removed, three crystal forms: apparent tetragonal, hexagonal and centered monoclinic
Cloning: N-terminal 8xHis tag

Phang, J.M.; Donald, S.P.; Pandhare, J.; Liu, Y. The metabolism of proline, a stress substrate, modulates carcinogenic pathways (2008), Amino Acids, 35, 681-690.
Organisms: Homo sapiens

Mitsubuchi, H.; Nakamura, K.; Matsumoto, S.; Endo, F. Inborn errors of proline metabolism (2008), J. Nutr., 138, 2016S-2020S.
Organisms: Homo sapiens
Localisation: mitochondrial inner membrane
Source tissue: brain; kidney; liver
Subunits: x * 63000
Molecular weight: 63000 Da (x * 63000)

Satomura, T.; Sakuraba, H.; Hara, Y.; Ohshima, T. Crystallization and preliminary X-ray analysis of a novel dye-linked L-proline dehydrogenase from the aerobic hyperthermophilic archaeon Aeropyrum pernix (2010), Acta Crystallogr. Sect. F, 66, 1508-1510.
Organisms: Aeropyrum pernix
Subunits: dimer (2 * 46700, calculated)
Molecular weight: 46700 Da (2 * 46700, calculated); 88000 Da (gel fitration)
Crystal structure: to 2.87 A resolution, space group P41212
Cloning: expression in Eshcerichia coli

Funck, D.; Eckard, S.; Mueller, G. Non-redundant functions of two proline dehydrogenase isoforms in Arabidopsis (2010), BMC Plant Biol., 10, 70.
Organisms: Arabidopsis thaliana
Localisation: mitochondrion
Source tissue: flower (expression levels of ProDH2 are generally low, but increase in senescent leaves and in the abscission zone of floral organs); leaf (expression levels of ProDH2 are generally low, but increase in senescent leaves and in the abscission zone of floral organs); expression levels of ProDH2 are generally low, but increase in senescent leaves and in the abscission zone of floral organs

Mohammadi, H.; Omidinia, E. Proline dehydrogenase from Pseudomonas fluorescens: Gene cloning, purification, characterization and homology modeling (2012), Appl. Biochem. Microbiol., 48, 167-174.
Organisms: Pseudomonas fluorescens, Pseudomonas fluorescens Pf-5
Substrates and products: glycine + 2,6-dichlorophenolindophenol + H2O -> ? + reduced 2,6-dichlorophenolindophenol (52% activity compared to L-proline) [Pseudomonas fluorescens, Pseudomonas fluorescens Pf-5]; L-alanine + 2,6-dichlorophenolindophenol + H2O -> ? + reduced 2,6-dichlorophenolindophenol (48% activity compared to L-proline) [Pseudomonas fluorescens, Pseudomonas fluorescens Pf-5]; L-arginine + 2,6-dichlorophenolindophenol + H2O -> ? + reduced 2,6-dichlorophenolindophenol (62% activity compared to L-proline) [Pseudomonas fluorescens, Pseudomonas fluorescens Pf-5]; L-histidine + 2,6-dichlorophenolindophenol + H2O -> ? + reduced 2,6-dichlorophenolindophenol (72% activity compared to L-proline) [Pseudomonas fluorescens, Pseudomonas fluorescens Pf-5]; L-hydroxyproline + 2,6-dichlorophenolindophenol + H2O -> DELTA1-pyrroline-5-carboxylate + reduced 2,6-dichlorophenolindophenol (100% activity compared to L-proline) [Pseudomonas fluorescens]; L-leucine + 2,6-dichlorophenolindophenol + H2O -> ? + reduced 2,6-dichlorophenolindophenol (42% activity compared to L-proline) [Pseudomonas fluorescens]; L-proline + 2,6-dichlorophenolindophenol + H2O -> DELTA1-pyrroline-5-carboxylate + reduced 2,6-dichlorophenolindophenol (100% activity) [Pseudomonas fluorescens]; L-proline + 2-(4-iodophenyl)-3-(4-nitrophenyl)-5-phenyltetrazolium -> DELTA1-pyrroline-5-carboxylate + reduced 2-(4-iodophenyl)-3-(4-nitrophenyl)-5-phenyltetrazolium [Pseudomonas fluorescens]; L-serine + 2,6-dichlorophenolindophenol + H2O -> ? + reduced 2,6-dichlorophenolindophenol (55% activity compared to L-proline) [Pseudomonas fluorescens]; L-threonine + 2,6-dichlorophenolindophenol + H2O -> ? + reduced 2,6-dichlorophenolindophenol (66% activity compared to L-proline) [Pseudomonas fluorescens]; L-valine + 2,6-dichlorophenolindophenol + H2O -> ? + reduced 2,6-dichlorophenolindophenol (33% activity compared to L-proline) [Pseudomonas fluorescens]; no activity with D-proline, L-tryptophan, L-glutamate, and L-aspartate [Pseudomonas fluorescens, Pseudomonas fluorescens Pf-5]
Cofactors: FAD [Pseudomonas fluorescens]
KM: 35 mM for L-proline (at pH 8.5 and 30°C) [Pseudomonas fluorescens]
Subunits: monomer (1 * 40000, SDS-PAGE) [Pseudomonas fluorescens]
Molecular weight: 40000 Da (gel filtration) [Pseudomonas fluorescens]
pH optimum: 8.5 [Pseudomonas fluorescens]
pH range: 6-11 (more than 50% activity between pH 6.0 and 11.0) [Pseudomonas fluorescens]
Temperature optimum: 30 °C [Pseudomonas fluorescens]
Temperature range: 20-40 °C (more than 60% activity between 20-40°C, a sharp decrease is observed above 30°C and enzyme activity is completely inactivated at 70°C) [Pseudomonas fluorescens]
Cloning: expressed in Escherichia coli BL-21 plysS (DE3) cells [Pseudomonas fluorescens]

Enzyme: EC 1.5.99.B2: proline dehydrogenase (acceptor).
Synonyms: dye-linked L-proline dehydrogenase, L-proDH, L-proline dehydrogenase, L-proline: FAD oxidoreductase, L-proline:FAD oxidoreductase, LPDH, PDH, PDH1, PDH2, PF1246, PF1798, PH1364, PH1751, PIG6, POX, PRODH, ProDH1, ProDH2, proline dehydrogenase, proline oxidase, PutA, TK0117, TK0122, TPpdhB, TPpdhB2
BRENDA pathways: (5R)-carbapenem carboxylate biosynthesis; proline metabolism
MetaCyc pathways: proline to cytochrome bo oxidase electron transfer
KEGG pathways: Arginine and proline metabolism; Biosynthesis of secondary metabolites
Elthon 1982, Protein: corn
Mommsen 1981, Protein: squid
Balboni 1977, Protein: blowfly
Crabtree 1970, Protein: 11 different species
Mani 2002, Protein: ecotype Columbia
Tritsch 1993, Protein: tsetse fly [Glossina morsitans]
Abraham 2003, Names used: PDH
Miller 2005, Protein: Q6JA03 (Q6JA03: MsPDH1; L.cv. Gilboa; Q6JA03: MsPDH2; L. cv. Gilboa)
Monaghan 2005, Protein: strain DSM 3638
Kawakami 2005, Protein: isoforms PDH1 and PDH2 [Pyrococcus horikoshii, Pyrococcus horikoshii OT-3]
Tsuge 2005, Protein: PH1364 (O59089) (PH1364 (O59089): beta-subunit of the L-proline dehydrogenase complex) [Pyrococcus horikoshii]; PH1364 (O59089) (beta-subunit of the L-proline dehydrogenase complex) [Pyrococcus horikoshii OT-3]
Hu 2007, Names used: POX; PRODH; proline dehydrogenase
Maxwell 2008, Protein: PRODH (O43272) (precursor)
Maxwell 2008, Names used: PIG6; POX; PRODH; proline dehydrogenase; proline oxidase
White 2008, Protein: TT_C1214 (Q72IB8)
White 2008, Names used: PRODH; proline dehydrogenase
Monaghan 2007, Protein: strain DSM 3638
Monaghan 2007, Names used: L-proline dehydrogenase; PRODH
Huang 2007, Protein: fadM (Q8RMG1) (subspecies Bacillus subtilis natto)
Huang 2007, Names used: PRODH; proline dehydrogenase
White 2007, Protein: TT_C1214 (Q72IB8)
White 2007, Names used: PRODH; proline dehydrogenase
Kim 2007, Names used: POX
Ribarits 2007, Protein: PROX2 (Q6GUH3), PROX1 (Q6GUH4) (PROX2 (Q6GUH3): cultivar Petite Havana SR1; PROX1 (Q6GUH4): cultivar Petite Havana SR1)
Ribarits 2007, Names used: PDH1 (isozyme); PDH2 (isozyme); proline dehydrogenase
Di Rosa 2008, Names used: POX; PRODH; proline dehydrogenase
Kolodyazhnaya 2007, Names used: PRODH; proline dehydrogenase
Schuermann 2008, Protein: putA (Q89E26)
Schuermann 2008, Names used: proline dehydrogenase (has also a 1-pyrroline-5-carboxylate dehydrogenase (EC 1.5.1.12) activity)
Phang 2008, Names used: proline dehydrogenase; proline oxidase
Mitsubuchi 2008, Protein: PRODH (O43272) (located on chromosome22 (22q11.2), region deleted in velo-cardio-facial syndrome)
Mitsubuchi 2008, Names used: proline dehydrogenase; proline oxidase
Satomura 2010, Protein: APE_1267.1 (Q9YCJ0)
Satomura 2010, Names used: LPDH
Funck 2010, Protein: POX2 (Q6NKX1) (isoform POX2)
Funck 2010, Names used: ProDH2
Mohammadi 2012, Names used: L-proline: FAD oxidoreductase [Pseudomonas fluorescens]; PRODH [Pseudomonas fluorescens]